Organism: Thermus thermophilus (strain ATCC BAA-163 / DSM 7039 / HB27)

Sub-pathway: AMP from IMP
Step 1 of 2: Adenylosuccinate synthetase, gene purA (TT_C1764), UniProt Q72GT4, EC 6.3.4.4
  IMP + L-aspartate + GTP = N(6)-(1,2-dicarboxyethyl)-AMP + GDP + phosphate + 2 H(+) [RHEA:15753]
  Cofactors: Mg(2+)
  Location: Cytoplasm
  Evidence for the pathway: by sequence model

Pathway: AMP biosynthesis via de novo pathway (purine metabolism) in Thermus thermophilus (strain ATCC BAA-163 / DSM 7039 / HB27).
